# rsbT co-antagonist protein RsbR
KEGG ortholog K17763
Symbol: rsbR

[Functional classification]
- KEGG Orthology (KO) > Brite Hierarchies > Protein families: genetic information processing > Transcription machinery
- Transcription machinery > Prokaryotic type > Bacterial type > Other transcription-related factors > RNA polymerase-associated proteins

[Genes in model organisms]
- Bacillus subtilis subsp. subtilis 168: rsbRA, rsbRB, rsbRC, rsbRD

[Cross-references]
- COG: COG1366

[References]
- Akbar S et al. New family of regulators in the environmental signaling pathway which activates the general stress transcription factor sigma(B) of Bacillus subtilis. J Bacteriol 183:1329-38 (2001) PMID:11157946
